Reaction: Glutaconyl-1-CoA + 3-Hydroxyglutarate <-> (E)-Glutaconate + 3-Hydroxyglutaryl-CoA (SABIO-RK)
MetaNetX Reaction: MNXR131688

Acidaminococcus fermentans: glutaconate CoA-transferase (EC 2.8.3.12), gctA (Q59111), gctB (Q59112), gctA (Q59111). Source: Glutaconate CoA-transferase from Acidaminococcus fermentans (PMID 6945182).
  - Glutaconyl-1-CoA + 3-Hydroxyglutarate => (E)-Glutaconate + 3-Hydroxyglutaryl-CoA; pH 7, 25 °C; concentration(Glutaconyl-1-CoA) 0.0001 M, Km(3-Hydroxyglutarate) 0.013 M